LexA regulon
Oceanicola granulosus HTCC2516, RegPrecise 3

Biological process: SOS response
Effector: DNA damage
Regulator family: LexA
Regulator locus tag: OG2516_03218
Regulog: LexA - Rhodobacterales
Regulator type: Transcription factor
Regulation mode: repressor
Size: 10 genes in 8 operons
Method: comparative genomics reconstruction; positions are relative to the first gene's start codon

Regulated operons:
Operon uvrD
  Site: GAACAGAGCGGGAAC at -57 (score -0.1)
  uvrD (OG2516_00125): ATP-dependent DNA helicase II
Operon imuA
  Site: GAACAAATGAAGAAC at -40 (score 0.8)
  imuA (OG2516_00284): Predicted RecA/RadA recombinase
Operon lexA
  Site: ACACAAAACGGGAAC at -70 (score -0.5)
  lexA (OG2516_03218): SOS-response repressor and protease LexA (EC 3.4.21.88)
Operon ruvC-ruvA-ruvB
  Site: GTTCGCTGTTTGTGC at -50 (score 4.9)
  ruvC (OG2516_07702): Crossover junction endodeoxyribonuclease RuvC (EC 3.1.22.4)
  ruvA (OG2516_07697): Holliday junction DNA helicase RuvA
  ruvB (OG2516_07692): Holliday junction DNA helicase RuvB
Operon uvrA
  Site: GTTCGCGCTATGTTC at -80 (score 5.2)
  uvrA (OG2516_01124): Excinuclease ABC subunit A
Operon PF04055
  Site: GTTCTTCTTTTGTTC at -30 (score 5.4)
  PF04055 (OG2516_06172): Radical SAM domain protein
Operon recA
  Sites: GTTCTCTTTTTGGTC at -91 (score 5); GAACAAGAGGCGAAC at -63 (score 1)
  recA (OG2516_04603): Recombinase A
Operon PF06319
  Site: GTTTCCCTTTTGTTC at -27 (score 4.9)
  PF06319 (OG2516_05778): Transcription elongation factor
